Organism: Homo sapiens

Complexes listed under this subunit:
1. Ldopa_byTYR: [this subunit] [CellPhoneDB]

Subunit: TYR